Data on one enzyme class from the literature (BRENDA) (part 1 of 6)
Reaction: geranyl diphosphate + isopentenyl diphosphate = diphosphate + (2E,6E)-farnesyl diphosphate
Reaction and mechanism in Homo sapiens: geranyl diphosphate + isopentenyl diphosphate = diphosphate + (2E,6E)-farnesyl diphosphate (bimolecular nucleophilic substitution, SN2 reaction, proceeds with an inversion of configuration at the diphosphate-bearing carbon of the allylic substrate and removal of the pro-R hydrogen from the C-2 of isopentenyl diphosphate in these trans-polyprenol synthetic reactions) [Barnard 1985]
Natural substrates and products in Homo sapiens: geranyl diphosphate + isopentenyl diphosphate -> diphosphate + (2E,6E)-farnesyl diphosphate [Das 2014, Gritzalis 2015, Leung 2013, Marzinzik 2015, Liu 2014, Feng 2019, Park 2017b]; isopentenyl diphosphate + dimethylallyl diphosphate -> diphosphate + geranyl diphosphate [Liu 2014]; dimethylallyl diphosphate + isopentenyl diphosphate -> diphosphate + geranyl diphosphate (reaction of EC 2.5.1.1, the enzyme catalyzes the condensation of dimethylallyl pyrophosphate and isopentenyl pyrophosphate, forming geranyl pyrophosphate and then farnesyl pyrophosphate) [Han 2019]; geranyl diphosphate + isopentenyl diphosphate -> diphosphate + (2E,6E)-farnesyl diphosphate (the enzyme catalyzes the condensation of dimethylallyl pyrophosphate and isopentenyl pyrophosphate, forming geranyl pyrophosphate and then farnesyl pyrophosphate) [Han 2019]; dimethylallyl diphosphate + isopentenyl diphosphate -> diphosphate + geranyl diphosphate (reaction of EC 2.5.1.1, the enzyme catalyses the sequential condensation of dimethylallyl diphosphate with isopentenyl diphosphate (IPP) and the resulting geranyl diphosphate (GPP) with another unit of IPP, eventually producing the 15-carbon isoprenoid farnesyl diphosphate) [Park 2017a]; geranyl diphosphate + isopentenyl diphosphate -> diphosphate + (2E,6E)-farnesyl diphosphate (the enzyme catalyses the sequential condensation of dimethylallyl diphosphate with isopentenyl diphosphate (IPP) and the resulting geranyl diphosphate (GPP) with another unit of IPP, eventually producing the 15-carbon isoprenoid farnesyl diphosphate) [Park 2017a]
Substrates and products in Homo sapiens: dimethylallyl diphosphate + 2 isopentenyl diphosphate => (E,E)-farnesyl diphosphate + 2 diphosphate (2 sequential irreversible 1', 4 condensations) [Barnard 1985]; geranyl diphosphate + isopentenyl diphosphate => diphosphate + farnesyl diphosphate [Barnard 1985]; geranyl diphosphate + isopentenyl diphosphate -> diphosphate + (2E,6E)-farnesyl diphosphate [De Schutter 2010]
Metals and ions in Homo sapiens: Mg2+ (required for activity) [Barnard 1985]; Mn2+ [Barnard 1985]; Mg2+ [Deprele 2008]; Mg2+ (presence of one Mg2+ in complex of enzyme with inhibitor [6,7-dihydro-5H-cyclopenta[c]pyridin-7-yl(hydroxy)methylene]bis(phosphonic acid)) [Deprele 2008]
Activators (+) in Homo sapiens: dithioerythritol [Barnard 1985]
Inhibitors (-) in Homo sapiens: isopentenyl diphosphate [Barnard 1985]; Phenylglyoxal [Barnard 1985]; [6,7-dihydro-5H-cyclopenta[c]pyridin-7-yl(hydroxy)methylene]bis(phosphonic acid) (i.e. NE-10501, chiral analog of risedronate. Crystallization of human enzyme from a solution of racemic NE-10501 results in a complex containing the R enantiomer in the enzyme active site) [Deprele 2008]; ([[6-(1-methyl-1H-pyrazol-4-yl)pyridin-3-yl]amino]methanediyl)bis(phosphonic acid) [De Schutter 2010]; ([[6-(3-methoxyphenyl)pyridin-3-yl]amino]methanediyl)bis(phosphonic acid) [De Schutter 2010]; ([[6-(thiophen-3-yl)pyridin-3-yl]amino]methanediyl)bis(phosphonic acid) [De Schutter 2010]; risedronate (about 98% inhibition at 100 mM) [De Schutter 2010]; [([6-[3-(trifluoromethyl)phenyl]pyridin-3-yl]amino)methanediyl]bis(phosphonic acid) [De Schutter 2010]; [1-fluoro-2-[2-(1H-indazol-4-yl)pyridin-4-yl]ethane-1,1-diyl]bis(phosphonic acid) [De Schutter 2010]; [1-fluoro-2-[5-(1H-indazol-4-yl)pyridin-2-yl]ethane-1,1-diyl]bis(phosphonic acid) [De Schutter 2010]; [1-fluoro-2-[5-(1H-indazol-4-yl)pyridin-3-yl]ethane-1,1-diyl]bis(phosphonic acid) [De Schutter 2010]; [1-fluoro-2-[5-(1H-indazol-5-yl)pyridin-2-yl]ethane-1,1-diyl]bis(phosphonic acid) [De Schutter 2010]; [1-fluoro-2-[5-(1H-indazol-5-yl)pyridin-3-yl]ethane-1,1-diyl]bis(phosphonic acid) [De Schutter 2010]; [1-fluoro-2-[5-(1H-indazol-6-yl)pyridin-3-yl]ethane-1,1-diyl]bis(phosphonic acid) [De Schutter 2010]; [1-fluoro-2-[5-(1H-pyrazol-4-yl)pyridin-2-yl]ethane-1,1-diyl]bis(phosphonic acid) [De Schutter 2010]; [1-fluoro-2-[5-(1H-pyrazol-4-yl)pyridin-3-yl]ethane-1,1-diyl]bis(phosphonic acid) [De Schutter 2010]; [1-fluoro-2-[6-(1H-pyrazol-4-yl)pyridin-3-yl]ethane-1,1-diyl]bis(phosphonic acid) [De Schutter 2010]; [2-[2-(3,5-dimethyl-1,2-oxazol-4-yl)pyridin-4-yl]-1-fluoroethane-1,1-diyl]bis(phosphonic acid) [De Schutter 2010]; [2-[5-(3,5-dimethyl-1,2-oxazol-4-yl)pyridin-3-yl]-1-fluoroethane-1,1-diyl]bis(phosphonic acid) [De Schutter 2010]; [2-[6-(3,5-dimethyl-1,2-oxazol-4-yl)pyridin-2-yl]-1-fluoroethane-1,1-diyl]bis(phosphonic acid) [De Schutter 2010]; zoledronic acid [Das 2014, Gritzalis 2015, Marzinzik 2015]; alendronic acid [Gritzalis 2015]; ibandronic acid [Gritzalis 2015]; minodronic acid [Gritzalis 2015]; pamidronic acid [Gritzalis 2015]; risedronic acid [Gritzalis 2015]; [2-(1,2-dimethyl-1H-indol-3-yl)ethane-1,1-diyl]bis(phosphonic acid) (about 64% inhibition at 0.01 mM) [Gritzalis 2015]; [2-(1-ethyl-1H-indol-3-yl)ethane-1,1-diyl]bis(phosphonic acid) (about 78% inhibition at 0.01 mM) [Gritzalis 2015]
Inhibitors (-) in Homo sapiens: [2-(1-methyl-1H-indol-3-yl)ethane-1,1-diyl]bis(phosphonic acid) (about 60% inhibition at 0.01 mM) [Gritzalis 2015]; [2-(2-methyl-1H-indol-3-yl)ethane-1,1-diyl]bis(phosphonic acid) (about 30% inhibition at 0.01 mM) [Gritzalis 2015]; [2-(2-tert-butyl-1H-indol-3-yl)ethane-1,1-diyl]bis(phosphonic acid) (about 79% inhibition at 0.01 mM) [Gritzalis 2015]; {2-[(1-methyl-1H-imidazo[4,5-b]pyridin-2-yl)amino]ethane-1,1-diyl}bis(phosphonic acid) (about 65% inhibition at 0.01 mM) [Gritzalis 2015]; {2-[(3-methyl-3H-imidazo[4,5-b]pyridin-2-yl)amino]ethane-1,1-diyl}bis(phosphonic acid) (about 10% inhibition at 0.01 mM) [Gritzalis 2015]; {2-[1-(propan-2-yl)-1H-indol-3-yl]ethane-1,1-diyl}bis(phosphonic acid) (about 45% inhibition at 0.01 mM) [Gritzalis 2015]; {2-[2-(1-cyclopentylethyl)-1H-indol-3-yl]ethane-1,1-diyl}bis(phosphonic acid) (about 90% inhibition at 0.01 mM) [Gritzalis 2015]; {2-[2-(3-methylbutan-2-yl)-1H-indol-3-yl]ethane-1,1-diyl}bis(phosphonic acid) (about 85% inhibition at 0.01 mM) [Gritzalis 2015]; {2-[2-(3-methylbutan-2-yl)-5-phenyl-1H-indol-3-yl]ethane-1,1-diyl}bis(phosphonic acid) (about 95% inhibition at 0.01 mM) [Gritzalis 2015]; (((2-phenylthieno[2,3-d]pyrimidin-4-yl)amino)methylene)diphosphonic acid (about 75% inhibition at 0.01 mM) [Leung 2013]; (((5-phenylthieno[2,3-d]pyrimidin-4-yl)amino)methylene)diphosphonic acid (about 10% inhibition at 0.01 mM) [Leung 2013]; (((6-(4-tolyl)thieno[2,3-d]pyrimidin-4-yl)amino)methylene)diphosphonic acid (about 85% inhibition at 0.01 mM) [Leung 2013]; (((6-(naphthalen-2-yl)thieno[2,3-d]pyrimidin-4-yl)amino)methylene)diphosphonic acid (about 87% inhibition at 0.01 mM) [Leung 2013]; (6-phenylthieno[2,3-d]pyrimidin-4-ylamino)methylenebisphosphonic acid (about 61% inhibition at 0.01 mM) [Leung 2013]; (thieno[2,3-d]pyrimidin-4-ylamino)methylene bisphosphonic acid (about 78% inhibition at 0.01 mM) [Leung 2013]; [({4-[4-(propan-2-yloxy)phenyl]pyridin-2-yl}amino)methanediyl]bis(phosphonic acid) (about 90% inhibition at 0.01 mM) [Leung 2013]; 1-[(3-carboxy-1,2-oxazol-5-yl)methyl]-1H-benzo[g]indole-2-carboxylic acid [Marzinzik 2015]; 1-[(benzyloxy)carbonyl]-2,3-dihydro-1H-indole-2-carboxylic acid [Marzinzik 2015]; 1H,1'H-4,4'-biindole-2-carboxylic acid [Marzinzik 2015]; 2-(naphthalen-1-ylmethoxy)-4-(phenylamino)benzoic acid [Marzinzik 2015]; 2-(naphthalen-1-ylmethoxy)benzoic acid [Marzinzik 2015]; 3-(naphthalen-1-ylmethoxy)biphenyl-4-carboxylic acid [Marzinzik 2015]; 4'-(hydroxymethyl)-3-(naphthalen-1-ylmethoxy)biphenyl-4-carboxylic acid [Marzinzik 2015]
Inhibitors (-) in Homo sapiens: 4'-(methylcarbamoyl)-3-[(naphthalen-1-yl)methoxy][1,1'-biphenyl]-4-carboxylic acid [Marzinzik 2015]; 4'-acetamido-3-[(naphthalen-1-yl)methoxy][1,1'-biphenyl]-4-carboxylic acid [Marzinzik 2015]; 4'-carbamoyl-3-(naphthalen-1-ylmethoxy)biphenyl-4-carboxylic acid [Marzinzik 2015]; 4'-fluoro-3-(naphthalen-1-ylmethoxy)biphenyl-4-carboxylic acid [Marzinzik 2015]; 4'-[(methanesulfonyl)amino]-3-[(naphthalen-1-yl)methoxy][1,1'-biphenyl]-4-carboxylic acid [Marzinzik 2015]; 4-(1,3-benzodioxol-5-yl)-2-(naphthalen-1-ylmethoxy)benzoic acid [Marzinzik 2015]; 4-(1-methyl-1H-indol-5-yl)-2-[(naphthalen-1-yl)methoxy]benzoic acid [Marzinzik 2015]; 4-(1H-indol-5-yl)-2-(naphthalen-1-ylmethoxy)benzoic acid [Marzinzik 2015]; 4-(2,3-dihydro-1,4-benzodioxin-6-yl)-2-[(naphthalen-1-yl)methoxy]benzoic acid [Marzinzik 2015]; 4-(6-methoxynaphthalen-2-yl)-2-[(naphthalen-1-yl)methoxy]benzoic acid [Marzinzik 2015]; 4-(naphthalen-1-yl)-1H-indole-2-carboxylic acid [Marzinzik 2015]; 6-amino-5-ethoxy-8-(naphthalen-1-yl)quinoline-2-carboxylic acid [Marzinzik 2015]; 6-amino-8-(naphthalen-1-yl)quinoline-2-carboxylic acid [Marzinzik 2015]; 6-[(ethoxycarbonyl)amino]-8-(naphthalen-1-yl)quinoline-2-carboxylic acid [Marzinzik 2015]; 8-(1H-indol-4-yl)quinoline-2-carboxylic acid [Marzinzik 2015]; 8-(naphthalen-1-yl)-6-(1H-pyrrol-2-yl)quinoline-2-carboxylic acid [Marzinzik 2015]; 8-(naphthalen-1-yl)-6-(thiophen-3-yl)quinoline-2-carboxylic acid [Marzinzik 2015]; 8-(naphthalen-1-yl)quinoline-2-carboxylic acid [Marzinzik 2015]; 1-(carboxymethyl)-1H-benzo[g]indole-2-carboxylic acid [Liu 2014]; 11-hydroxyabieta-7,9(11),13-triene-6,12-dione [Liu 2014]; 2,6,7-trihydroxy-9-(2-hydroxyphenyl)-4,4a-dihydro-3H-xanthen-3-one [Liu 2014]; 2-[[(1S,2R,4aR)-4a-hydroxy-1,2-dimethyl-5-methylidenedecahydronaphthalen-1-yl]methyl]cyclohexa-2,5-diene-1,4-dione [Liu 2014]; arenarone [Liu 2014]; celastrol [Liu 2014]; taxodione [Liu 2014]; taxodone [Liu 2014]; zoledronate [Liu 2014, Rodriguez 2016, Han 2019]; Monte carlo optimization method using CORAL software is used successfully for designing a statistically robust QSAR model for human farnesyl pyrophosphate synthase inhibitors [Kumar 2019]; ZINC04011866 (0.01 mM, 29.9% inhibition) [Liu 2020]; ZINC04043066 (0.01 mM, 25.3% inhibition) [Liu 2020]; ZINC04064228 (0.01 mM, 11.5% inhibition) [Liu 2020]; ZINC04082083 (0.01 mM, 17.3% inhibition) [Liu 2020]; ZINC04763743 (0.01 mM, 29.4% inhibition) [Liu 2020]; ZINC05037497 (0.01 mM, 29.3% inhibition) [Liu 2020]
Inhibitors (-) in Homo sapiens: ZINC06894343 (0.01 mM, 28.9% inhibition) [Liu 2020]; ZINC09224949 (0.01 mM, 23.5% inhibition) [Liu 2020]; ZINC12377242 (0.01 mM, 13% inhibition) [Liu 2020]; ZINC15868804 (0.01 mM, 24% inhibition) [Liu 2020]; alendronate [Rodriguez 2016, Fernandez 2017]; bisphosphonate [Rodriguez 2016]; clodronate [Rodriguez 2016]; etidronate [Rodriguez 2016]; ibandronate [Rodriguez 2016]; incadronate [Rodriguez 2016]; the enzyme possesses three inhibition binding sites: the allylic site (dimethyl allyl pyrophosphate and geranyl pyrophosphate), the homoallylic site (isopentenyl pyrophosphate), and the allosteric site. Bisphosphonate-based inhibitors are extremely effective inhibitors binding to the allylic site [Rodriguez 2016]; pamidronate [Rodriguez 2016, Fernandez 2017]; Pyrophosphate [Rodriguez 2016]; residronate [Rodriguez 2016]; tiludronate [Rodriguez 2016]; APHBP [Fernandez 2017]; neridronate [Fernandez 2017]; (4bR,8aS)-4b-(5-acetyl-1,3,4-oxadiazol-2-yl)-8,8-dimethyl-2-(propan-2-yl)-5,6,7,8,8a,9-hexahydrophenanthrene-3,4,10(4bH)-trione [Han 2019]; (4bR,8aS)-4b-(5-amino-1,3,4-oxadiazol-2-yl)-8,8-dimethyl-2-(propan-2-yl)-4b,5,6,7,8,8a,9,10-octahydrophenanthrene-3,4-diol [Han 2019]; (4bR,8aS)-4b-(5-tert-butyl-1,3,4-oxadiazol-2-yl)-8,8-dimethyl-2-(propan-2-yl)-4b,5,6,7,8,8a,9,10-octahydrophenanthrene-3,4-diol [Han 2019]; (4bR,8aS)-4b-(5-tert-butyl-1,3,4-oxadiazol-2-yl)-8,8-dimethyl-2-(propan-2-yl)-5,6,7,8,8a,9-hexahydrophenanthrene-3,4,10(4bH)-trione [Han 2019]; (4bR,8aS)-4b-(5-[(1S)-1-[(hydroxymethyl)amino]ethyl]-1,3,4-oxadiazol-2-yl)-8,8-dimethyl-2-(propan-2-yl)-4b,5,6,7,8,8a,9,10-octahydrophenanthrene-3,4-diol [Han 2019]; (4bR,8aS)-4b-[5-(4-bromophenyl)-1,3,4-oxadiazol-2-yl]-8,8-dimethyl-2-(propan-2-yl)-4b,5,6,7,8,8a,9,10-octahydrophenanthrene-3,4-diol [Han 2019]; (4bR,8aS)-4b-[5-(4-bromophenyl)-1,3,4-oxadiazol-2-yl]-8,8-dimethyl-2-(propan-2-yl)-5,6,7,8,8a,9-hexahydrophenanthrene-3,4,10(4bH)-trione [Han 2019]; (4bR,8aS)-4b-[5-[(dimethylamino)methyl]-1,3,4-oxadiazol-2-yl]-8,8-dimethyl-2-(propan-2-yl)-4b,5,6,7,8,8a,9,10-octahydrophenanthrene-3,4-diol [Han 2019]; 11,12-dihydroxy-7,20-epoxyabieta-8,11,13-trien-20-one [Han 2019]; 11,12-dihydroxy-N-(2-hydroxyethyl)abieta-8(14),9(11),12-trien-20-amide [Han 2019]; 11,12-dihydroxy-N-methylabieta-8(14),9(11),12-trien-20-amide [Han 2019]; 11,12-dihydroxy-N-[(pyridin-3-yl)methyl]abieta-8(14),9(11),12-trien-20-amide [Han 2019]; 11,12-dihydroxy-N-[3-(1H-imidazol-1-yl)propyl]abieta-8(14),9(11),12-trien-20-amide [Han 2019]
Inhibitors (-) in Homo sapiens: 11,12-dihydroxyabieta-8(14),9(11),12-triene-20-hydrazide [Han 2019]; 12-hydroxy-11,20-epoxyabieta-8(14),9(11),12-trien-20-one [Han 2019]; 2-[11,12-dihydroxy-20-oxoabieta-8(14),9(11),12-trien-20-yl]hydrazine-1-carboxamide [Han 2019]; 4-[5-[(4aR,10aS)-5,6-dihydroxy-1,1-dimethyl-7-(propan-2-yl)-1,3,4,9,10,10a-hexahydrophenanthren-4a(2H)-yl]-1,3,4-oxadiazol-2-yl]benzonitrile [Han 2019]; 6,20-epoxyabieta-8,13-diene-7,11,12,20-tetrone [Han 2019]; 7,20-epoxyabieta-8(14),9(11),12-triene-11,12-diol [Han 2019]; 7,20-epoxyabieta-8,13-diene-11,12,20-trione [Han 2019]; 7,20-epoxyabieta-8,13-diene-11,12-dione [Han 2019]; abieta-8(14),9(11),12-triene-11,12,20-triol [Han 2019]; methyl 11,12-dihydroxy-7-(phenylsulfanyl)abieta-8(14),9(11),12-trien-20-oate [Han 2019]; methyl 11,12-dihydroxy-7-methoxyabieta-8(14),9(11),12-trien-20-oate [Han 2019]; methyl 11,12-dihydroxy-7-oxoabieta-8(14),9(11),12-trien-20-oate [Han 2019]; methyl 11,12-dihydroxy-7-[(2-hydroxyethyl)sulfanyl]abieta-8(14),9(11),12-trien-20-oate [Han 2019]; methyl 11,12-dihydroxyabieta-7,9(11),13-trien-20-oate [Han 2019]; methyl 11,12-dihydroxyabieta-8(14),9(11),12-trien-20-oate [Han 2019]; methyl 11-[[tert-butyl(dimethyl)silyl]oxy]-12-hydroxyabieta-8(14),9(11),12-trien-20-oate [Han 2019]; methyl 7,11,12-trioxoabieta-8,13-dien-20-oate [Han 2019]; methyl 7-(butylsulfanyl)-11,12-dihydroxyabieta-8(14),9(11),12-trien-20-oate [Han 2019]; methyl 7-ethoxy-11,12-dihydroxyabieta-8(14),9(11),12-trien-20-oate [Han 2019]; methyl 7-ethoxy-11,12-dioxoabieta-8,13-dien-20-oate [Han 2019]; methyl 7-tert-butoxy-11,12-dioxoabieta-8,13-dien-20-oate [Han 2019]; methyl 7-[(2-hydroxyethyl)sulfanyl]-11,12-dioxoabieta-8,13-dien-20-oate [Han 2019]; N'-(4-bromobenzoyl)-11,12-dihydroxyabieta-8(14),9(11),12-triene-20-hydrazide [Han 2019]; N'-acetyl-11,12-dihydroxyabieta-8(14),9(11),12-triene-20-hydrazide [Han 2019]; N-acetyl-S-((4aR,10aS)-5,6-dihydroxy-7-isopropyl-4a-(methoxycarbonyl)-1,1-dimethyl-1,2,3,4,4a,9,10,10a-octahydrophenanthren-9-yl)-L-cysteine [Han 2019]; N-benzyl-11,12-dihydroxyabieta-8(14),9(11),12-trien-20-amide [Han 2019]; N-[2-(dimethylamino)ethyl]-11,12-dihydroxy-7-oxoabieta-8(14),9(11),12-trien-20-amide [Han 2019]; N-[2-(dimethylamino)ethyl]-11,12-dihydroxyabieta-8(14),9(11),12-trien-20-amide [Han 2019]; tert-butyl [(1R)-1-amino-2-[2-[11,12-dihydroxy-20-oxoabieta-8(14),9(11),12-trien-20-yl]hydrazinyl]-2-oxoethyl]carbamate [Han 2019]; tert-butyl [(1R)-1-[5-[(4aR,10aS)-5,6-dihydroxy-1,1-dimethyl-9-oxo-7-(propan-2-yl)-1,3,4,9,10,10a-hexahydrophenanthren-4a(2H)-yl]-1,3,4-oxadiazol-2-yl]ethyl]carbamate [Han 2019]
Inhibitors (-) in Homo sapiens: tert-butyl [(1S)-1-[5-[(4aR,10aS)-1,1-dimethyl-5,6,9-trioxo-7-(propan-2-yl)-1,3,4,5,6,9,10,10a-octahydrophenanthren-4a(2H)-yl]-1,3,4-oxadiazol-2-yl]ethyl]carbamate [Han 2019]; tert-butyl [(1S)-1-[5-[(4aR,10aS)-5,6-dihydroxy-1,1-dimethyl-7-(propan-2-yl)-1,3,4,9,10,10a-hexahydrophenanthren-4a(2H)-yl]-1,3,4-oxadiazol-2-yl]ethyl]carbamate [Han 2019]; (R)-(1-((6-(3-chloro-4-methylphenyl)thieno[2,3-d]-pyrimidin-4-yl)amino)-2-(3-fluorophenyl)ethyl)phosphonic acid [Feng 2019]; (R)-(1-((6-(3-chloro-4-methylphenyl)thieno[2,3-d]-pyrimidin-4-yl)amino)-2-cyclohexylethyl)phosphonic acid [Feng 2019]; (R)-(1-((6-(3-chloro-4-methylphenyl)thieno[2,3-d]-pyrimidin-4-yl)amino)-2-phenylethyl)phosphonic acid [Feng 2019]; (R)-(2-(3-fluorophenyl)-1-((6-(p-tolyl)thieno[2,3-d]-pyrimidin-4-yl)amino)ethyl)phosphonic acid [Feng 2019]; (R)-(2-phenyl-1-((6-(p-tolyl)thieno[2,3-d]pyrimidin-4-yl)-amino)ethyl)phosphonic acid [Feng 2019]; (R)-2-((6-(3-chloro-4-methylphenyl)thieno[2,3-d]-pyrimidin-4-yl)amino)-3-(3-fluorophenyl)propanoic acid [Feng 2019]; (S)-(1-((6-(3-chloro-4-methylphenyl)thieno[2,3-d]-pyrimidin-4-yl)amino)-2-(3-fluorophenyl)ethyl)phosphonic acid [Feng 2019]; (S)-(1-((6-(3-chloro-4-methylphenyl)thieno[2,3-d]-pyrimidin-4-yl)amino)-2-cyclohexylethyl)phosphonic acid [Feng 2019]; (S)-(1-((6-(3-chloro-4-methylphenyl)thieno[2,3-d]-pyrimidin-4-yl)amino)-2-phenylethyl)phosphonic acid [Feng 2019]; (S)-(2-(3-fluorophenyl)-1-((6-(p-tolyl)thieno[2,3-d]-pyrimidin-4-yl)amino)ethyl)phosphonic acid [Feng 2019]; (S)-(2-phenyl-1-((6-(p-tolyl)thieno[2,3-d]pyrimidin-4-yl)-amino)ethyl)phosphonic acid [Feng 2019]; ([[6-(4-methylphenyl)-5,6-dihydrothieno[2,3-d]pyrimidin-4-yl]amino]methyl)phosphonic acid [Feng 2019]; 1-(carboxymethyl)-5,9b-dihydro-1H-benzo[g]indole-2-carboxylic acid [Feng 2019]; farnesyl diphosphate (allosteric product inhibition. the product can trap the enzyme in an unreactive state by binding to its allosteric pocket) [Park 2017a]; JDS05119 [Park 2017b]; JDS05120 [Park 2017b]; risedronate [Park 2017b]; YS04070 [Park 2017b]; YS05035 [Park 2017b]
Ki in Homo sapiens: 0.0007 mM for isopentenyl diphosphate [Barnard 1985]; 0.00026 mM for alendronate (pH and temperature not specified in the publication) [Fernandez 2017]; 0.000352 mM for pamidronate (pH and temperature not specified in the publication) [Fernandez 2017]; 0.000388 mM for neridronate (pH and temperature not specified in the publication) [Fernandez 2017]; 0.00298 mM for APHBP (pH and temperature not specified in the publication) [Fernandez 2017]; 0.00054 mM for (R)-(1-((6-(3-chloro-4-methylphenyl)thieno[2,3-d]-pyrimidin-4-yl)amino)-2-(3-fluorophenyl)ethyl)phosphonic acid (pH 7.7, 37°C) [Feng 2019]; 0.001 mM for (R)-2-((6-(3-chloro-4-methylphenyl)thieno[2,3-d]-pyrimidin-4-yl)amino)-3-(3-fluorophenyl)propanoic acid (pH 7.7, 37°C) [Feng 2019]; 0.0011 mM for (S)-(1-((6-(3-chloro-4-methylphenyl)thieno[2,3-d]-pyrimidin-4-yl)amino)-2-(3-fluorophenyl)ethyl)phosphonic acid (pH 7.7, 37°C) [Feng 2019]; 0.0012 mM for (S)-(2-(3-fluorophenyl)-1-((6-(p-tolyl)thieno[2,3-d]-pyrimidin-4-yl)amino)ethyl)phosphonic acid (pH 7.7, 37°C) [Feng 2019]; 0.0015 mM for (R)-(1-((6-(3-chloro-4-methylphenyl)thieno[2,3-d]-pyrimidin-4-yl)amino)-2-phenylethyl)phosphonic acid (pH 7.7, 37°C) [Feng 2019]; 0.0028 mM for (S)-(2-phenyl-1-((6-(p-tolyl)thieno[2,3-d]pyrimidin-4-yl)-amino)ethyl)phosphonic acid (pH 7.7, 37°C) [Feng 2019]; 0.0028 mM for (R)-(2-(3-fluorophenyl)-1-((6-(p-tolyl)thieno[2,3-d]-pyrimidin-4-yl)amino)ethyl)phosphonic acid (pH 7.7, 37°C) [Feng 2019]; 0.003 mM for (R)-(1-((6-(3-chloro-4-methylphenyl)thieno[2,3-d]-pyrimidin-4-yl)amino)-2-cyclohexylethyl)phosphonic acid (pH 7.7, 37°C) [Feng 2019]; 0.0037 mM for (S)-(1-((6-(3-chloro-4-methylphenyl)thieno[2,3-d]-pyrimidin-4-yl)amino)-2-phenylethyl)phosphonic acid (pH 7.7, 37°C) [Feng 2019]; 0.0077 mM for (R)-(2-phenyl-1-((6-(p-tolyl)thieno[2,3-d]pyrimidin-4-yl)-amino)ethyl)phosphonic acid (pH 7.7, 37°C) [Feng 2019]; 0.0081 mM for (S)-(1-((6-(3-chloro-4-methylphenyl)thieno[2,3-d]-pyrimidin-4-yl)amino)-2-cyclohexylethyl)phosphonic acid (pH 7.7, 37°C) [Feng 2019]
IC50 in Homo sapiens: 0.0006295 mM for [6,7-dihydro-5H-cyclopenta[c]pyridin-7-yl(hydroxy)methylene]bis(phosphonic acid) (racemat) [Deprele 2008]; 0.000017 mM for 4'-acetamido-3-[(naphthalen-1-yl)methoxy][1,1'-biphenyl]-4-carboxylic acid (pH and temperature not specified in the publication) [Marzinzik 2015]; 0.000024 mM for 6-amino-5-ethoxy-8-(naphthalen-1-yl)quinoline-2-carboxylic acid (pH and temperature not specified in the publication) [Marzinzik 2015]; 0.000037 mM for 6-[(ethoxycarbonyl)amino]-8-(naphthalen-1-yl)quinoline-2-carboxylic acid (pH and temperature not specified in the publication) [Marzinzik 2015]; 0.000038 mM for 4-(6-methoxynaphthalen-2-yl)-2-[(naphthalen-1-yl)methoxy]benzoic acid (pH and temperature not specified in the publication) [Marzinzik 2015]; 0.000049 mM for 4-(1,3-benzodioxol-5-yl)-2-(naphthalen-1-ylmethoxy)benzoic acid (pH and temperature not specified in the publication) [Marzinzik 2015]; 0.000058 mM for 4'-(hydroxymethyl)-3-(naphthalen-1-ylmethoxy)biphenyl-4-carboxylic acid (pH and temperature not specified in the publication) [Marzinzik 2015]; 0.000069 mM for 6-amino-8-(naphthalen-1-yl)quinoline-2-carboxylic acid (pH and temperature not specified in the publication) [Marzinzik 2015]; 0.000077 mM for 8-(naphthalen-1-yl)-6-(1H-pyrrol-2-yl)quinoline-2-carboxylic acid (pH and temperature not specified in the publication) [Marzinzik 2015]; 0.00008 mM for 4'-fluoro-3-(naphthalen-1-ylmethoxy)biphenyl-4-carboxylic acid (pH and temperature not specified in the publication) [Marzinzik 2015]; 0.0001 mM for 8-(naphthalen-1-yl)-6-(thiophen-3-yl)quinoline-2-carboxylic acid (pH and temperature not specified in the publication) [Marzinzik 2015]; 0.00011 mM for 4'-carbamoyl-3-(naphthalen-1-ylmethoxy)biphenyl-4-carboxylic acid (pH and temperature not specified in the publication) [Marzinzik 2015]; 0.00014 mM for 4'-(methylcarbamoyl)-3-[(naphthalen-1-yl)methoxy][1,1'-biphenyl]-4-carboxylic acid (pH and temperature not specified in the publication) [Marzinzik 2015]; 0.00019 mM for 4-(1H-indol-5-yl)-2-(naphthalen-1-ylmethoxy)benzoic acid (pH and temperature not specified in the publication) [Marzinzik 2015]; 0.00025 mM for 4-(2,3-dihydro-1,4-benzodioxin-6-yl)-2-[(naphthalen-1-yl)methoxy]benzoic acid (pH and temperature not specified in the publication) [Marzinzik 2015]; 0.00027 mM for 4-(1-methyl-1H-indol-5-yl)-2-[(naphthalen-1-yl)methoxy]benzoic acid (pH and temperature not specified in the publication) [Marzinzik 2015]; 0.00085 mM for 3-(naphthalen-1-ylmethoxy)biphenyl-4-carboxylic acid (pH and temperature not specified in the publication) [Marzinzik 2015]
IC50 in Homo sapiens: 0.0012 mM for 8-(naphthalen-1-yl)quinoline-2-carboxylic acid (pH and temperature not specified in the publication) [Marzinzik 2015]; 0.00123 mM for 4'-[(methanesulfonyl)amino]-3-[(naphthalen-1-yl)methoxy][1,1'-biphenyl]-4-carboxylic acid (pH and temperature not specified in the publication) [Marzinzik 2015]; 0.0068 mM for 2-(naphthalen-1-ylmethoxy)benzoic acid (pH and temperature not specified in the publication) [Marzinzik 2015]; 0.0071 mM for 4-(naphthalen-1-yl)-1H-indole-2-carboxylic acid (pH and temperature not specified in the publication) [Marzinzik 2015]; 0.0139 mM for 1H,1'H-4,4'-biindole-2-carboxylic acid (pH and temperature not specified in the publication) [Marzinzik 2015]; 0.02 mM for 2-(naphthalen-1-ylmethoxy)-4-(phenylamino)benzoic acid (pH and temperature not specified in the publication) [Marzinzik 2015]; 0.02 mM for 8-(1H-indol-4-yl)quinoline-2-carboxylic acid (pH and temperature not specified in the publication) [Marzinzik 2015]; 0.0011 mM for arenarone (pH and temperature not specified in the publication) [Liu 2014]; 0.0011 mM for 2-[[(1S,2R,4aR)-4a-hydroxy-1,2-dimethyl-5-methylidenedecahydronaphthalen-1-yl]methyl]cyclohexa-2,5-diene-1,4-dione (pH and temperature not specified in the publication) [Liu 2014]; 0.0012 mM for taxodione (pH and temperature not specified in the publication) [Liu 2014]; 0.0012 mM for 11-hydroxyabieta-7,9(11),13-triene-6,12-dione (pH and temperature not specified in the publication) [Liu 2014]; 0.0024 mM for taxodone (pH and temperature not specified in the publication) [Liu 2014]; 0.0024 mM for 11-hydroxyabieta-7,9(11),13-triene-6,12-dione (pH and temperature not specified in the publication) [Liu 2014]; 0.081 mM for 1-(carboxymethyl)-1H-benzo[g]indole-2-carboxylic acid (pH and temperature not specified in the publication) [Liu 2014]; 0.081 mM for 2,6,7-trihydroxy-9-(2-hydroxyphenyl)-4,4a-dihydro-3H-xanthen-3-one (pH and temperature not specified in the publication) [Liu 2014]; 0.2 mM for celastrol (IC50 above 0.2 mM, pH and temperature not specified in the publication) [Liu 2014]; 0.0001 mM for zoledronate (pH 7.5, 23°C) [Han 2019]; 0.000194 mM for (4bR,8aS)-4b-(5-[(1S)-1-[(hydroxymethyl)amino]ethyl]-1,3,4-oxadiazol-2-yl)-8,8-dimethyl-2-(propan-2-yl)-4b,5,6,7,8,8a,9,10-octahydrophenanthrene-3,4-diol (pH 7.5, 23°C) [Han 2019]; 0.000234 mM for methyl 7-tert-butoxy-11,12-dioxoabieta-8,13-dien-20-oate (pH 7.5, 23°C) [Han 2019]; 0.000252 mM for tert-butyl [(1S)-1-[5-[(4aR,10aS)-1,1-dimethyl-5,6,9-trioxo-7-(propan-2-yl)-1,3,4,5,6,9,10,10a-octahydrophenanthren-4a(2H)-yl]-1,3,4-oxadiazol-2-yl]ethyl]carbamate (pH 7.5, 23°C) [Han 2019]
IC50 in Homo sapiens: 0.000289 mM for (4bR,8aS)-4b-(5-acetyl-1,3,4-oxadiazol-2-yl)-8,8-dimethyl-2-(propan-2-yl)-5,6,7,8,8a,9-hexahydrophenanthrene-3,4,10(4bH)-trione (pH 7.5, 23°C) [Han 2019]; 0.000335 mM for (4bR,8aS)-4b-(5-tert-butyl-1,3,4-oxadiazol-2-yl)-8,8-dimethyl-2-(propan-2-yl)-5,6,7,8,8a,9-hexahydrophenanthrene-3,4,10(4bH)-trione (pH 7.5, 23°C) [Han 2019]; 0.000389 mM for 6,20-epoxyabieta-8,13-diene-7,11,12,20-tetrone (pH 7.5, 23°C) [Han 2019]; 0.000473 mM for 7,20-epoxyabieta-8,13-diene-11,12,20-trione (pH 7.5, 23°C) [Han 2019]; 0.00052 mM for tert-butyl [(1R)-1-amino-2-[2-[11,12-dihydroxy-20-oxoabieta-8(14),9(11),12-trien-20-yl]hydrazinyl]-2-oxoethyl]carbamate (pH 7.5, 23°C) [Han 2019]; 0.000523 mM for methyl 7,11,12-trioxoabieta-8,13-dien-20-oate (pH 7.5, 23°C) [Han 2019]; 0.000596 mM for 7,20-epoxyabieta-8,13-diene-11,12-dione (pH 7.5, 23°C) [Han 2019]; 0.000644 mM for tert-butyl [(1S)-1-[5-[(4aR,10aS)-5,6-dihydroxy-1,1-dimethyl-7-(propan-2-yl)-1,3,4,9,10,10a-hexahydrophenanthren-4a(2H)-yl]-1,3,4-oxadiazol-2-yl]ethyl]carbamate (pH 7.5, 23°C) [Han 2019]; 0.0008 mM for N'-(4-bromobenzoyl)-11,12-dihydroxyabieta-8(14),9(11),12-triene-20-hydrazide (pH 7.5, 23°C) [Han 2019]; 0.000833 mM for methyl 11,12-dihydroxyabieta-7,9(11),13-trien-20-oate (pH 7.5, 23°C) [Han 2019]; 0.000859 mM for (4bR,8aS)-4b-(5-amino-1,3,4-oxadiazol-2-yl)-8,8-dimethyl-2-(propan-2-yl)-4b,5,6,7,8,8a,9,10-octahydrophenanthrene-3,4-diol (pH 7.5, 23°C) [Han 2019]; 0.000865 mM for methyl 11,12-dihydroxyabieta-8(14),9(11),12-trien-20-oate (pH 7.5, 23°C) [Han 2019]; 0.000914 mM for 11,12-dihydroxy-N-(2-hydroxyethyl)abieta-8(14),9(11),12-trien-20-amide (pH 7.5, 23°C) [Han 2019]; 0.0011 mM for (4bR,8aS)-4b-[5-[(dimethylamino)methyl]-1,3,4-oxadiazol-2-yl]-8,8-dimethyl-2-(propan-2-yl)-4b,5,6,7,8,8a,9,10-octahydrophenanthrene-3,4-diol (pH 7.5, 23°C) [Han 2019]; 0.0011 mM for methyl 11,12-dihydroxy-7-methoxyabieta-8(14),9(11),12-trien-20-oate (pH 7.5, 23°C) [Han 2019]; 0.0012 mM for N-[2-(dimethylamino)ethyl]-11,12-dihydroxyabieta-8(14),9(11),12-trien-20-amide (pH 7.5, 23°C) [Han 2019]; 0.0013 mM for methyl 11,12-dihydroxy-7-[(2-hydroxyethyl)sulfanyl]abieta-8(14),9(11),12-trien-20-oate (pH 7.5, 23°C) [Han 2019]; 0.0015 mM for N'-acetyl-11,12-dihydroxyabieta-8(14),9(11),12-triene-20-hydrazide (pH 7.5, 23°C) [Han 2019]; 0.0022 mM for (4bR,8aS)-4b-(5-tert-butyl-1,3,4-oxadiazol-2-yl)-8,8-dimethyl-2-(propan-2-yl)-4b,5,6,7,8,8a,9,10-octahydrophenanthrene-3,4-diol (pH 7.5, 23°C) [Han 2019]; 0.0027 mM for 11,12-dihydroxy-N-methylabieta-8(14),9(11),12-trien-20-amide (pH 7.5, 23°C) [Han 2019]
IC50 in Homo sapiens: 0.0027 mM for 11,12-dihydroxy-N-[(pyridin-3-yl)methyl]abieta-8(14),9(11),12-trien-20-amide (pH 7.5, 23°C) [Han 2019]; 0.0031 mM for 2-[11,12-dihydroxy-20-oxoabieta-8(14),9(11),12-trien-20-yl]hydrazine-1-carboxamide (pH 7.5, 23°C) [Han 2019]; 0.00603 mM for N-benzyl-11,12-dihydroxyabieta-8(14),9(11),12-trien-20-amide (pH 7.5, 23°C) [Han 2019]; 0.0074 mM for 4-[5-[(4aR,10aS)-5,6-dihydroxy-1,1-dimethyl-7-(propan-2-yl)-1,3,4,9,10,10a-hexahydrophenanthren-4a(2H)-yl]-1,3,4-oxadiazol-2-yl]benzonitrile (pH 7.5, 23°C) [Han 2019]; 0.0078 mM for abieta-8(14),9(11),12-triene-11,12,20-triol (pH 7.5, 23°C) [Han 2019]; 0.008 mM for 11,12-dihydroxy-N-[3-(1H-imidazol-1-yl)propyl]abieta-8(14),9(11),12-trien-20-amide (pH 7.5, 23°C) [Han 2019]; 0.008 mM for N-[2-(dimethylamino)ethyl]-11,12-dihydroxy-7-oxoabieta-8(14),9(11),12-trien-20-amide (pH 7.5, 23°C) [Han 2019]; 0.0086 mM for methyl 7-ethoxy-11,12-dioxoabieta-8,13-dien-20-oate (pH 7.5, 23°C) [Han 2019]; 0.0106 mM for 12-hydroxy-11,20-epoxyabieta-8(14),9(11),12-trien-20-one (pH 7.5, 23°C) [Han 2019]; 0.0125 mM for methyl 7-(butylsulfanyl)-11,12-dihydroxyabieta-8(14),9(11),12-trien-20-oate (pH 7.5, 23°C) [Han 2019]; 0.0125 mM for tert-butyl [(1R)-1-[5-[(4aR,10aS)-5,6-dihydroxy-1,1-dimethyl-9-oxo-7-(propan-2-yl)-1,3,4,9,10,10a-hexahydrophenanthren-4a(2H)-yl]-1,3,4-oxadiazol-2-yl]ethyl]carbamate (pH 7.5, 23°C) [Han 2019]; 0.0133 mM for 11,12-dihydroxy-7,20-epoxyabieta-8,11,13-trien-20-one (pH 7.5, 23°C) [Han 2019]; 0.0133 mM for methyl 7-ethoxy-11,12-dihydroxyabieta-8(14),9(11),12-trien-20-oate (pH 7.5, 23°C) [Han 2019]; 0.0137 mM for (4bR,8aS)-4b-[5-(4-bromophenyl)-1,3,4-oxadiazol-2-yl]-8,8-dimethyl-2-(propan-2-yl)-5,6,7,8,8a,9-hexahydrophenanthrene-3,4,10(4bH)-trione (pH 7.5, 23°C) [Han 2019]; 0.0187 mM for 7,20-epoxyabieta-8(14),9(11),12-triene-11,12-diol (pH 7.5, 23°C) [Han 2019]; 0.0227 mM for methyl 7-[(2-hydroxyethyl)sulfanyl]-11,12-dioxoabieta-8,13-dien-20-oate (pH 7.5, 23°C) [Han 2019]; 0.0251 mM for (4bR,8aS)-4b-[5-(4-bromophenyl)-1,3,4-oxadiazol-2-yl]-8,8-dimethyl-2-(propan-2-yl)-4b,5,6,7,8,8a,9,10-octahydrophenanthrene-3,4-diol (pH 7.5, 23°C) [Han 2019]; 0.02564 mM for N-acetyl-S-((4aR,10aS)-5,6-dihydroxy-7-isopropyl-4a-(methoxycarbonyl)-1,1-dimethyl-1,2,3,4,4a,9,10,10a-octahydrophenanthren-9-yl)-L-cysteine (pH 7.5, 23°C) [Han 2019]; 0.028 mM for methyl 11,12-dihydroxy-7-(phenylsulfanyl)abieta-8(14),9(11),12-trien-20-oate (pH 7.5, 23°C) [Han 2019]; 0.035 mM for 11,12-dihydroxyabieta-8(14),9(11),12-triene-20-hydrazide (pH 7.5, 23°C) [Han 2019]
IC50 in Homo sapiens: 0.0412 mM for methyl 11,12-dihydroxy-7-oxoabieta-8(14),9(11),12-trien-20-oate (pH 7.5, 23°C) [Han 2019]; 0.0563 mM for methyl 11-[[tert-butyl(dimethyl)silyl]oxy]-12-hydroxyabieta-8(14),9(11),12-trien-20-oate (pH 7.5, 23°C) [Han 2019]
Specific activity in Homo sapiens: 0.922 µmol/min/mg [Barnard 1985]

Enzyme: EC 2.5.1.10: (2E,6E)-farnesyl diphosphate synthase.
Class: Transferases > Transferring alkyl or aryl groups, other than methyl groups > Transferring alkyl or aryl groups, other than methyl groups (only sub-subclass identified to date)
Synonyms: E-farnesyl diphosphate synthase, E-FPP synthase, ERG20, farnesyl diphosphate synthase, farnesyl diphosphate synthase 1, farnesyl diphosphate synthase 2, farnesyl pyrophosphate synthase, farnesyl pyrophosphate synthetase, farnesyl-diphosphate synthase, farnesylpyrophosphate synthetase, FDPSase, FPP synthase, FPPS, FPPS1, FPPS2, FPS, geranyl transferase I, geranyltranstransferase, omega,E,E-farnesyl diphosphate synthase, omega,E,E-FPP, PcIDS1, prenyltransferase, type I farnesyl diphosphate synthase
BRENDA pathways: isoprenoid biosynthesis
KEGG pathways: Biosynthesis of secondary metabolites; Terpenoid backbone biosynthesis
MetaCyc pathways: (3R)-linalool biosynthesis; (3S)-linalool biosynthesis; all-trans-farnesol biosynthesis; bisabolene biosynthesis (engineered); geranyl diphosphate biosynthesis; ipsdienol biosynthesis; linalool biosynthesis I; methyl phomopsenoate biosynthesis; mono-trans, poly-cis decaprenyl phosphate biosynthesis; stellatic acid biosynthesis; trans, trans-farnesyl diphosphate biosynthesis; viridicatumtoxin biosynthesis
Protein in Homo sapiens: studied in [Barnard 1985, Li 2009, Das 2014, Leung 2013, Marzinzik 2015]; FDPS (P14324) [Deprele 2008, De Schutter 2010, Gritzalis 2015, Liu 2014, Kumar 2019, Liu 2020, Rodriguez 2016, Fernandez 2017, Han 2019, Feng 2019, Park 2017a, Park 2017b]

References:
[Barnard 1985] Barnard, G.F. Prenyltransferase from human liver (1985), Methods Enzymol., 110, 155-171.
[Deprele 2008] Deprele, S.; Kashemirov, B.A.; Hogan,J.M.; Ebetino, F.H.; Barnett, B.L.; Evdokimov, A.; McKenna, C.E. Farnesyl pyrophosphate synthase enantiospecificity with a chiral risedronate analog, [6,7-dihydro-5H-cyclopenta[c]pyridin-7-yl(hydroxy)methylene]bis(phosphonic acid) (NE-10501): Synthetic, structural, and modeling studies (2008), Bioorg. Med. Chem. Lett., 18, 2878-2882.
[Li 2009] Li, J.; Herold, M.J.; Kimmel, B.; Mueller, I.; Rincon-Orozco, B.; Kunzmann, V.; Herrmann, T. Reduced expression of the mevalonate pathway enzyme farnesyl pyrophosphate synthase unveils recognition of tumor cells by Vgamma9Vdelta2 T cells (2009), J. Immunol., 182, 8118-8124.
[De Schutter 2010] De Schutter, J.; Zaretsky, S.; Welbourn, S.; Pause, A.; Tsantrizos, Y. Novel bisphosphonate inhibitors of the human farnesyl pyrophosphate synthase (2010), Bioorg. Med. Chem. Lett., 20, 5781-5786.
[Das 2014] Das, S.; Edwards, P.A.; Crockett, J.C.; Rogers, M.J. Upregulation of endogenous farnesyl diphosphate synthase overcomes the inhibitory effect of bisphosphonate on protein prenylation in Hela cells (2014), Biochim. Biophys. Acta, 1841, 569-573.
[Gritzalis 2015] Gritzalis, D.; Park, J.; Chiu, W.; Cho, H.; Lin, Y.S.; De Schutter, J.W.; Lacbay, C.M.; Zielinski, M.; Berghuis, A.M.; Tsantrizos, Y.S. Probing the molecular and structural elements of ligands binding to the active site versus an allosteric pocket of the human farnesyl pyrophosphate synthase (2015), Bioorg. Med. Chem. Lett., 25, 1117-1123.
[Leung 2013] Leung, C.Y.; Langille, A.M.; Mancuso, J.; Tsantrizos, Y.S. Discovery of thienopyrimidine-based inhibitors of the human farnesyl pyrophosphate synthase - parallel synthesis of analogs via a trimethylsilyl ylidene intermediate (2013), Bioorg. Med. Chem., 21, 2229-2240.
[Marzinzik 2015] Marzinzik, A.L.; Amstutz, R.; Bold, G.; Bourgier, E.; Cotesta, S.; Glickman, J.F.; Goette, M.; Henry, C.; Lehmann, S.; Hartwieg, J.C.; Ofner, S.; Pelle, X.; Roddy, T.P.; Rondeau, J.M.; Stauffer, F.; Stout, S.J.; Widmer, A.; Zimmermann, J.; Zoller, T.; Jahnke, W. Discovery of novel allosteric non-bisphosphonate inhibitors of farnesyl pyrophosphate synthase by integrated lead finding (2015), ChemMedChem, 10, 1884-1891.
[Liu 2014] Liu, Y.L.; Lindert, S.; Zhu, W.; Wang, K.; McCammon, J.A.; Oldfield, E. Taxodione and arenarone inhibit farnesyl diphosphate synthase by binding to the isopentenyl diphosphate site (2014), Proc. Natl. Acad. Sci. USA, 111, E2530-E2539.
[Kumar 2019] Kumar, P.; Kumar, A.; Sindhu, J.; Lal, S. QSAR models for nitrogen containing monophosphonate and bisphosphonate derivatives as human farnesyl pyrophosphate synthase inhibitors based on Monte Carlo method (2019), Drug Res., 69, 159-167 .
[Liu 2020] Liu, Q.; Miao, Y.; Wang, X.; Lv, G.; Peng, Y.; Li, K.; Li, M.; Qiu, L.; Lin, J. Structure-based virtual screening and biological evaluation of novel non-bisphosphonate farnesyl pyrophosphate synthase inhibitors (2020), Eur. J. Med. Chem., 186, 111905 .
[Rodriguez 2016] Rodriguez, J.B.; Falcone, B.N.; Szajnman, S.H. Approaches for designing new potent inhibitors of farnesyl pyrophosphate synthase (2016), Expert Opin. Drug Discov., 11, 307-320 .
[Fernandez 2017] Fernandez, D.; Ramis, R.; Ortega-Castro, J.; Casasnovas, R.; Vilanova, B.; Frau, J. New insights into human farnesyl pyrophosphate synthase inhibition by second-generation bisphosphonate drugs (2017), J. Comput. Aided Mol. Des., 31, 675-688 .
[Han 2019] Han, S.; Li, X.; Xia, Y.; Yu, Z.; Cai, N.; Malwal, S.R.; Han, X.; Oldfield, E.; Zhang, Y. Farnesyl pyrophosphate synthase as a target for drug development discovery of natural-product-derived inhibitors and their activity in pancreatic cancer cells (2019), J. Med. Chem., 62, 10867-10896 .
[Feng 2019] Feng, Y.; Park, J.; Li, S.G.; Boutin, R.; Viereck, P.; Schilling, M.A.; Berghuis, A.M.; Tsantrizos, Y.S. Chirality-driven mode of binding of alpha-aminophosphonic acid-based allosteric inhibitors of the human farnesyl pyrophosphate synthase (hFPPS) (2019), J. Med. Chem., 62, 9691-9702 .
[Park 2017a] Park, J.; Zielinski, M.; Magder, A.; Tsantrizos, Y.S.; Berghuis, A.M. Human farnesyl pyrophosphate synthase is allosterically inhibited by its own product (2017), Nat. Commun., 8, 14132 .
[Park 2017b] Park, J.; Rodionov, D.; De Schutter, J.W.; Lin, Y.S.; Tsantrizos, Y.S.; Berghuis, A.M. Crystallographic and thermodynamic characterization of phenylaminopyridine bisphosphonates binding to human farnesyl pyrophosphate synthase (2017), PLoS ONE, 12, e0186447 .